2,4,5,2',5'-pentachlorobiphenyl (part 4 of 17)
Mus musculus, Comparative Toxicogenomics Database, MeSH C009828

- [2,4,4'-trichlorobiphenyl co-treated with 2,5,2',5'-tetrachlorobiphenyl co-treated with 2,4,5,2',5'-pentachlorobiphenyl co-treated with 2,2',3',4,4',5-hexachlorobiphenyl co-treated with 2,4,5,2',4',5'-hexachlorobiphenyl co-treated with PCB 180] results in decreased expression of CNTLN mRNA (PMID 25510870)
- [2,4,4'-trichlorobiphenyl co-treated with 2,5,2',5'-tetrachlorobiphenyl co-treated with 2,4,5,2',5'-pentachlorobiphenyl co-treated with 2,2',3',4,4',5-hexachlorobiphenyl co-treated with 2,4,5,2',4',5'-hexachlorobiphenyl co-treated with PCB 180] results in increased expression of CNTN2 mRNA (PMID 25510870)
- [2,4,4'-trichlorobiphenyl co-treated with 2,5,2',5'-tetrachlorobiphenyl co-treated with 2,4,5,2',5'-pentachlorobiphenyl co-treated with 2,2',3',4,4',5-hexachlorobiphenyl co-treated with 2,4,5,2',4',5'-hexachlorobiphenyl co-treated with PCB 180] results in decreased expression of CNTN4 mRNA (PMID 25510870)
- [2,4,4'-trichlorobiphenyl co-treated with 2,5,2',5'-tetrachlorobiphenyl co-treated with 2,4,5,2',5'-pentachlorobiphenyl co-treated with 2,2',3',4,4',5-hexachlorobiphenyl co-treated with 2,4,5,2',4',5'-hexachlorobiphenyl co-treated with PCB 180] results in decreased expression of CNTNAP2 mRNA (PMID 25510870)
- [2,4,4'-trichlorobiphenyl co-treated with 2,5,2',5'-tetrachlorobiphenyl co-treated with 2,4,5,2',5'-pentachlorobiphenyl co-treated with 2,2',3',4,4',5-hexachlorobiphenyl co-treated with 2,4,5,2',4',5'-hexachlorobiphenyl co-treated with PCB 180] results in decreased expression of CNTNAP5B mRNA (PMID 25510870)
- [2,4,4'-trichlorobiphenyl co-treated with 2,5,2',5'-tetrachlorobiphenyl co-treated with 2,4,5,2',5'-pentachlorobiphenyl co-treated with 2,2',3',4,4',5-hexachlorobiphenyl co-treated with 2,4,5,2',4',5'-hexachlorobiphenyl co-treated with PCB 180] results in increased expression of CNTRL mRNA (PMID 25510870)
- [2,4,4'-trichlorobiphenyl co-treated with 2,5,2',5'-tetrachlorobiphenyl co-treated with 2,4,5,2',5'-pentachlorobiphenyl co-treated with 2,2',3',4,4',5-hexachlorobiphenyl co-treated with 2,4,5,2',4',5'-hexachlorobiphenyl co-treated with PCB 180] results in increased expression of CNTROB mRNA (PMID 25510870)
- [2,4,4'-trichlorobiphenyl co-treated with 2,5,2',5'-tetrachlorobiphenyl co-treated with 2,4,5,2',5'-pentachlorobiphenyl co-treated with 2,2',3',4,4',5-hexachlorobiphenyl co-treated with 2,4,5,2',4',5'-hexachlorobiphenyl co-treated with PCB 180] results in decreased expression of COA5 mRNA (PMID 25510870)
- [2,4,4'-trichlorobiphenyl co-treated with 2,5,2',5'-tetrachlorobiphenyl co-treated with 2,4,5,2',5'-pentachlorobiphenyl co-treated with 2,2',3',4,4',5-hexachlorobiphenyl co-treated with 2,4,5,2',4',5'-hexachlorobiphenyl co-treated with PCB 180] results in decreased expression of COCH mRNA (PMID 25510870)
- [2,4,4'-trichlorobiphenyl co-treated with 2,5,2',5'-tetrachlorobiphenyl co-treated with 2,4,5,2',5'-pentachlorobiphenyl co-treated with 2,2',3',4,4',5-hexachlorobiphenyl co-treated with 2,4,5,2',4',5'-hexachlorobiphenyl co-treated with PCB 180] results in increased expression of COG5 mRNA (PMID 25510870)
- [2,4,4'-trichlorobiphenyl co-treated with 2,5,2',5'-tetrachlorobiphenyl co-treated with 2,4,5,2',5'-pentachlorobiphenyl co-treated with 2,2',3',4,4',5-hexachlorobiphenyl co-treated with 2,4,5,2',4',5'-hexachlorobiphenyl co-treated with PCB 180] results in increased expression of COG7 mRNA (PMID 25510870)
- [2,4,4'-trichlorobiphenyl co-treated with 2,5,2',5'-tetrachlorobiphenyl co-treated with 2,4,5,2',5'-pentachlorobiphenyl co-treated with 2,2',3',4,4',5-hexachlorobiphenyl co-treated with 2,4,5,2',4',5'-hexachlorobiphenyl co-treated with PCB 180] results in increased expression of COL11A1 mRNA (PMID 25510870)
- [2,4,4'-trichlorobiphenyl co-treated with 2,5,2',5'-tetrachlorobiphenyl co-treated with 2,4,5,2',5'-pentachlorobiphenyl co-treated with 2,2',3',4,4',5-hexachlorobiphenyl co-treated with 2,4,5,2',4',5'-hexachlorobiphenyl co-treated with PCB 180] results in decreased expression of COL12A1 mRNA (PMID 25510870)
- [2,4,4'-trichlorobiphenyl co-treated with 2,5,2',5'-tetrachlorobiphenyl co-treated with 2,4,5,2',5'-pentachlorobiphenyl co-treated with 2,2',3',4,4',5-hexachlorobiphenyl co-treated with 2,4,5,2',4',5'-hexachlorobiphenyl co-treated with PCB 180] results in decreased expression of COL24A1 mRNA (PMID 25510870)
- [2,4,4'-trichlorobiphenyl co-treated with 2,5,2',5'-tetrachlorobiphenyl co-treated with 2,4,5,2',5'-pentachlorobiphenyl co-treated with 2,2',3',4,4',5-hexachlorobiphenyl co-treated with 2,4,5,2',4',5'-hexachlorobiphenyl co-treated with PCB 180] results in increased expression of COL6A3 mRNA (PMID 25510870)
- [2,4,4'-trichlorobiphenyl co-treated with 2,5,2',5'-tetrachlorobiphenyl co-treated with 2,4,5,2',5'-pentachlorobiphenyl co-treated with 2,2',3',4,4',5-hexachlorobiphenyl co-treated with 2,4,5,2',4',5'-hexachlorobiphenyl co-treated with PCB 180] results in decreased expression of COPS9 mRNA (PMID 25510870)
- [2,4,4'-trichlorobiphenyl co-treated with 2,5,2',5'-tetrachlorobiphenyl co-treated with 2,4,5,2',5'-pentachlorobiphenyl co-treated with 2,2',3',4,4',5-hexachlorobiphenyl co-treated with 2,4,5,2',4',5'-hexachlorobiphenyl co-treated with PCB 180] results in decreased expression of COPZ2 mRNA (PMID 25510870)
- [2,4,4'-trichlorobiphenyl co-treated with 2,5,2',5'-tetrachlorobiphenyl co-treated with 2,4,5,2',5'-pentachlorobiphenyl co-treated with 2,2',3',4,4',5-hexachlorobiphenyl co-treated with 2,4,5,2',4',5'-hexachlorobiphenyl co-treated with PCB 180] results in decreased expression of CORO2A mRNA (PMID 25510870)
- [2,4,4'-trichlorobiphenyl co-treated with 2,5,2',5'-tetrachlorobiphenyl co-treated with 2,4,5,2',5'-pentachlorobiphenyl co-treated with 2,2',3',4,4',5-hexachlorobiphenyl co-treated with 2,4,5,2',4',5'-hexachlorobiphenyl co-treated with PCB 180] results in increased expression of CORT mRNA (PMID 25510870)
- [2,4,4'-trichlorobiphenyl co-treated with 2,5,2',5'-tetrachlorobiphenyl co-treated with 2,4,5,2',5'-pentachlorobiphenyl co-treated with 2,2',3',4,4',5-hexachlorobiphenyl co-treated with 2,4,5,2',4',5'-hexachlorobiphenyl co-treated with PCB 180] results in decreased expression of COX4I1 mRNA (PMID 25510870)
- [2,4,4'-trichlorobiphenyl co-treated with 2,5,2',5'-tetrachlorobiphenyl co-treated with 2,4,5,2',5'-pentachlorobiphenyl co-treated with 2,2',3',4,4',5-hexachlorobiphenyl co-treated with 2,4,5,2',4',5'-hexachlorobiphenyl co-treated with PCB 180] results in decreased expression of COX6B2 mRNA (PMID 25510870)
- [2,4,4'-trichlorobiphenyl co-treated with 2,5,2',5'-tetrachlorobiphenyl co-treated with 2,4,5,2',5'-pentachlorobiphenyl co-treated with 2,2',3',4,4',5-hexachlorobiphenyl co-treated with 2,4,5,2',4',5'-hexachlorobiphenyl co-treated with PCB 180] results in decreased expression of COX7A1 mRNA (PMID 25510870)
- [2,4,4'-trichlorobiphenyl co-treated with 2,5,2',5'-tetrachlorobiphenyl co-treated with 2,4,5,2',5'-pentachlorobiphenyl co-treated with 2,2',3',4,4',5-hexachlorobiphenyl co-treated with 2,4,5,2',4',5'-hexachlorobiphenyl co-treated with PCB 180] results in decreased expression of CPA2 mRNA (PMID 25510870)
- [2,4,4'-trichlorobiphenyl co-treated with 2,5,2',5'-tetrachlorobiphenyl co-treated with 2,4,5,2',5'-pentachlorobiphenyl co-treated with 2,2',3',4,4',5-hexachlorobiphenyl co-treated with 2,4,5,2',4',5'-hexachlorobiphenyl co-treated with PCB 180] results in increased expression of CPAP mRNA (PMID 25510870)
- [2,4,4'-trichlorobiphenyl co-treated with 2,5,2',5'-tetrachlorobiphenyl co-treated with 2,4,5,2',5'-pentachlorobiphenyl co-treated with 2,2',3',4,4',5-hexachlorobiphenyl co-treated with 2,4,5,2',4',5'-hexachlorobiphenyl co-treated with PCB 180] results in increased expression of CPNE1 mRNA (PMID 25510870)
- [2,4,4'-trichlorobiphenyl co-treated with 2,5,2',5'-tetrachlorobiphenyl co-treated with 2,4,5,2',5'-pentachlorobiphenyl co-treated with 2,2',3',4,4',5-hexachlorobiphenyl co-treated with 2,4,5,2',4',5'-hexachlorobiphenyl co-treated with PCB 180] results in decreased expression of CPNE9 mRNA (PMID 25510870)
- [2,4,4'-trichlorobiphenyl co-treated with 2,5,2',5'-tetrachlorobiphenyl co-treated with 2,4,5,2',5'-pentachlorobiphenyl co-treated with 2,2',3',4,4',5-hexachlorobiphenyl co-treated with 2,4,5,2',4',5'-hexachlorobiphenyl co-treated with PCB 180] results in decreased expression of CPSF4L mRNA (PMID 25510870)
- [2,4,4'-trichlorobiphenyl co-treated with 2,5,2',5'-tetrachlorobiphenyl co-treated with 2,4,5,2',5'-pentachlorobiphenyl co-treated with 2,2',3',4,4',5-hexachlorobiphenyl co-treated with 2,4,5,2',4',5'-hexachlorobiphenyl co-treated with PCB 180] results in increased expression of CPTP mRNA (PMID 25510870)
- [2,4,4'-trichlorobiphenyl co-treated with 2,5,2',5'-tetrachlorobiphenyl co-treated with 2,4,5,2',5'-pentachlorobiphenyl co-treated with 2,2',3',4,4',5-hexachlorobiphenyl co-treated with 2,4,5,2',4',5'-hexachlorobiphenyl co-treated with PCB 180] results in decreased expression of CRB3 mRNA (PMID 25510870)
- [2,4,4'-trichlorobiphenyl co-treated with 2,5,2',5'-tetrachlorobiphenyl co-treated with 2,4,5,2',5'-pentachlorobiphenyl co-treated with 2,2',3',4,4',5-hexachlorobiphenyl co-treated with 2,4,5,2',4',5'-hexachlorobiphenyl co-treated with PCB 180] results in decreased expression of CREBL2 mRNA (PMID 25510870)
- [2,4,4'-trichlorobiphenyl co-treated with 2,5,2',5'-tetrachlorobiphenyl co-treated with 2,4,5,2',5'-pentachlorobiphenyl co-treated with 2,2',3',4,4',5-hexachlorobiphenyl co-treated with 2,4,5,2',4',5'-hexachlorobiphenyl co-treated with PCB 180] results in decreased expression of CRHR2 mRNA (PMID 25510870)
- [2,4,4'-trichlorobiphenyl co-treated with 2,5,2',5'-tetrachlorobiphenyl co-treated with 2,4,5,2',5'-pentachlorobiphenyl co-treated with 2,2',3',4,4',5-hexachlorobiphenyl co-treated with 2,4,5,2',4',5'-hexachlorobiphenyl co-treated with PCB 180] results in decreased expression of CRIPTO mRNA (PMID 25510870)
- [2,4,4'-trichlorobiphenyl co-treated with 2,5,2',5'-tetrachlorobiphenyl co-treated with 2,4,5,2',5'-pentachlorobiphenyl co-treated with 2,2',3',4,4',5-hexachlorobiphenyl co-treated with 2,4,5,2',4',5'-hexachlorobiphenyl co-treated with PCB 180] results in decreased expression of CRLF1 mRNA (PMID 25510870)
- [2,4,4'-trichlorobiphenyl co-treated with 2,5,2',5'-tetrachlorobiphenyl co-treated with 2,4,5,2',5'-pentachlorobiphenyl co-treated with 2,2',3',4,4',5-hexachlorobiphenyl co-treated with 2,4,5,2',4',5'-hexachlorobiphenyl co-treated with PCB 180] results in decreased expression of CRTAM mRNA (PMID 25510870)
- [2,4,4'-trichlorobiphenyl co-treated with 2,5,2',5'-tetrachlorobiphenyl co-treated with 2,4,5,2',5'-pentachlorobiphenyl co-treated with 2,2',3',4,4',5-hexachlorobiphenyl co-treated with 2,4,5,2',4',5'-hexachlorobiphenyl co-treated with PCB 180] results in decreased expression of CRYAB mRNA (PMID 25510870)
- [2,4,4'-trichlorobiphenyl co-treated with 2,5,2',5'-tetrachlorobiphenyl co-treated with 2,4,5,2',5'-pentachlorobiphenyl co-treated with 2,2',3',4,4',5-hexachlorobiphenyl co-treated with 2,4,5,2',4',5'-hexachlorobiphenyl co-treated with PCB 180] results in decreased expression of CRYBB2 mRNA (PMID 25510870)
- [2,4,4'-trichlorobiphenyl co-treated with 2,5,2',5'-tetrachlorobiphenyl co-treated with 2,4,5,2',5'-pentachlorobiphenyl co-treated with 2,2',3',4,4',5-hexachlorobiphenyl co-treated with 2,4,5,2',4',5'-hexachlorobiphenyl co-treated with PCB 180] results in increased expression of CRYBG3 mRNA (PMID 25510870)
- [2,4,4'-trichlorobiphenyl co-treated with 2,5,2',5'-tetrachlorobiphenyl co-treated with 2,4,5,2',5'-pentachlorobiphenyl co-treated with 2,2',3',4,4',5-hexachlorobiphenyl co-treated with 2,4,5,2',4',5'-hexachlorobiphenyl co-treated with PCB 180] results in decreased expression of CSDC2 mRNA (PMID 25510870)
- [2,4,4'-trichlorobiphenyl co-treated with 2,5,2',5'-tetrachlorobiphenyl co-treated with 2,4,5,2',5'-pentachlorobiphenyl co-treated with 2,2',3',4,4',5-hexachlorobiphenyl co-treated with 2,4,5,2',4',5'-hexachlorobiphenyl co-treated with PCB 180] results in decreased expression of CSMD3 mRNA (PMID 25510870)
- [2,4,4'-trichlorobiphenyl co-treated with 2,5,2',5'-tetrachlorobiphenyl co-treated with 2,4,5,2',5'-pentachlorobiphenyl co-treated with 2,2',3',4,4',5-hexachlorobiphenyl co-treated with 2,4,5,2',4',5'-hexachlorobiphenyl co-treated with PCB 180] results in decreased expression of CSN3 mRNA (PMID 25510870)
- [2,4,4'-trichlorobiphenyl co-treated with 2,5,2',5'-tetrachlorobiphenyl co-treated with 2,4,5,2',5'-pentachlorobiphenyl co-treated with 2,2',3',4,4',5-hexachlorobiphenyl co-treated with 2,4,5,2',4',5'-hexachlorobiphenyl co-treated with PCB 180] results in increased expression of CSPP1 mRNA (PMID 25510870)
- [2,4,4'-trichlorobiphenyl co-treated with 2,5,2',5'-tetrachlorobiphenyl co-treated with 2,4,5,2',5'-pentachlorobiphenyl co-treated with 2,2',3',4,4',5-hexachlorobiphenyl co-treated with 2,4,5,2',4',5'-hexachlorobiphenyl co-treated with PCB 180] results in decreased expression of CSRP1 mRNA (PMID 25510870)
- [2,4,4'-trichlorobiphenyl co-treated with 2,5,2',5'-tetrachlorobiphenyl co-treated with 2,4,5,2',5'-pentachlorobiphenyl co-treated with 2,2',3',4,4',5-hexachlorobiphenyl co-treated with 2,4,5,2',4',5'-hexachlorobiphenyl co-treated with PCB 180] results in decreased expression of CST13 mRNA (PMID 25510870)
- [2,4,4'-trichlorobiphenyl co-treated with 2,5,2',5'-tetrachlorobiphenyl co-treated with 2,4,5,2',5'-pentachlorobiphenyl co-treated with 2,2',3',4,4',5-hexachlorobiphenyl co-treated with 2,4,5,2',4',5'-hexachlorobiphenyl co-treated with PCB 180] results in decreased expression of CST3 mRNA (PMID 25510870)
- [2,4,4'-trichlorobiphenyl co-treated with 2,5,2',5'-tetrachlorobiphenyl co-treated with 2,4,5,2',5'-pentachlorobiphenyl co-treated with 2,2',3',4,4',5-hexachlorobiphenyl co-treated with 2,4,5,2',4',5'-hexachlorobiphenyl co-treated with PCB 180] results in decreased expression of CST6 mRNA (PMID 25510870)
- [2,4,4'-trichlorobiphenyl co-treated with 2,5,2',5'-tetrachlorobiphenyl co-treated with 2,4,5,2',5'-pentachlorobiphenyl co-treated with 2,2',3',4,4',5-hexachlorobiphenyl co-treated with 2,4,5,2',4',5'-hexachlorobiphenyl co-treated with PCB 180] results in decreased expression of CTF2 mRNA (PMID 25510870)
- [2,4,4'-trichlorobiphenyl co-treated with 2,5,2',5'-tetrachlorobiphenyl co-treated with 2,4,5,2',5'-pentachlorobiphenyl co-treated with 2,2',3',4,4',5-hexachlorobiphenyl co-treated with 2,4,5,2',4',5'-hexachlorobiphenyl co-treated with PCB 180] results in decreased expression of CTNND1 mRNA (PMID 25510870)
- [2,4,4'-trichlorobiphenyl co-treated with 2,5,2',5'-tetrachlorobiphenyl co-treated with 2,4,5,2',5'-pentachlorobiphenyl co-treated with 2,2',3',4,4',5-hexachlorobiphenyl co-treated with 2,4,5,2',4',5'-hexachlorobiphenyl co-treated with PCB 180] results in decreased expression of CTRC mRNA (PMID 25510870)
- [2,4,4'-trichlorobiphenyl co-treated with 2,5,2',5'-tetrachlorobiphenyl co-treated with 2,4,5,2',5'-pentachlorobiphenyl co-treated with 2,2',3',4,4',5-hexachlorobiphenyl co-treated with 2,4,5,2',4',5'-hexachlorobiphenyl co-treated with PCB 180] results in increased expression of CTXN1 mRNA (PMID 25510870)
- [2,4,4'-trichlorobiphenyl co-treated with 2,5,2',5'-tetrachlorobiphenyl co-treated with 2,4,5,2',5'-pentachlorobiphenyl co-treated with 2,2',3',4,4',5-hexachlorobiphenyl co-treated with 2,4,5,2',4',5'-hexachlorobiphenyl co-treated with PCB 180] results in decreased expression of CUTAL mRNA (PMID 25510870)
- [2,4,4'-trichlorobiphenyl co-treated with 2,5,2',5'-tetrachlorobiphenyl co-treated with 2,4,5,2',5'-pentachlorobiphenyl co-treated with 2,2',3',4,4',5-hexachlorobiphenyl co-treated with 2,4,5,2',4',5'-hexachlorobiphenyl co-treated with PCB 180] results in increased expression of CXCL12 mRNA (PMID 25510870)
- [2,4,4'-trichlorobiphenyl co-treated with 2,5,2',5'-tetrachlorobiphenyl co-treated with 2,4,5,2',5'-pentachlorobiphenyl co-treated with 2,2',3',4,4',5-hexachlorobiphenyl co-treated with 2,4,5,2',4',5'-hexachlorobiphenyl co-treated with PCB 180] results in decreased expression of CYCT mRNA (PMID 25510870)
- [2,4,4'-trichlorobiphenyl co-treated with 2,5,2',5'-tetrachlorobiphenyl co-treated with 2,4,5,2',5'-pentachlorobiphenyl co-treated with 2,2',3',4,4',5-hexachlorobiphenyl co-treated with 2,4,5,2',4',5'-hexachlorobiphenyl co-treated with PCB 180] results in decreased expression of CYP11B1 mRNA (PMID 25510870)
- [2,4,4'-trichlorobiphenyl co-treated with 2,5,2',5'-tetrachlorobiphenyl co-treated with 2,4,5,2',5'-pentachlorobiphenyl co-treated with 2,2',3',4,4',5-hexachlorobiphenyl co-treated with 2,4,5,2',4',5'-hexachlorobiphenyl co-treated with PCB 180] results in decreased expression of CYP17A1 mRNA (PMID 25510870)
- [2,4,4'-trichlorobiphenyl co-treated with 2,5,2',5'-tetrachlorobiphenyl co-treated with 2,4,5,2',5'-pentachlorobiphenyl co-treated with 2,2',3',4,4',5-hexachlorobiphenyl co-treated with 2,4,5,2',4',5'-hexachlorobiphenyl co-treated with PCB 180] results in increased expression of CYP20A1 mRNA (PMID 25510870)
- [2,4,4'-trichlorobiphenyl co-treated with 2,5,2',5'-tetrachlorobiphenyl co-treated with 2,4,5,2',5'-pentachlorobiphenyl co-treated with 2,2',3',4,4',5-hexachlorobiphenyl co-treated with 2,4,5,2',4',5'-hexachlorobiphenyl co-treated with PCB 180] results in increased expression of CYP27B1 mRNA (PMID 25510870)
- [2,4,4'-trichlorobiphenyl co-treated with 2,5,2',5'-tetrachlorobiphenyl co-treated with 2,4,5,2',5'-pentachlorobiphenyl co-treated with 2,2',3',4,4',5-hexachlorobiphenyl co-treated with 2,4,5,2',4',5'-hexachlorobiphenyl co-treated with PCB 180] results in decreased expression of CYP2B9 mRNA (PMID 25510870)
- [2,4,4'-trichlorobiphenyl co-treated with 2,5,2',5'-tetrachlorobiphenyl co-treated with 2,4,5,2',5'-pentachlorobiphenyl co-treated with 2,2',3',4,4',5-hexachlorobiphenyl co-treated with 2,4,5,2',4',5'-hexachlorobiphenyl co-treated with PCB 180] results in decreased expression of CYP2C38 mRNA (PMID 25510870)
- [2,4,4'-trichlorobiphenyl co-treated with 2,5,2',5'-tetrachlorobiphenyl co-treated with 2,4,5,2',5'-pentachlorobiphenyl co-treated with 2,2',3',4,4',5-hexachlorobiphenyl co-treated with 2,4,5,2',4',5'-hexachlorobiphenyl co-treated with PCB 180] results in decreased expression of CYP2D34 mRNA (PMID 25510870)
- [2,4,4'-trichlorobiphenyl co-treated with 2,5,2',5'-tetrachlorobiphenyl co-treated with 2,4,5,2',5'-pentachlorobiphenyl co-treated with 2,2',3',4,4',5-hexachlorobiphenyl co-treated with 2,4,5,2',4',5'-hexachlorobiphenyl co-treated with PCB 180] results in decreased expression of CYP2J13 mRNA (PMID 25510870)
- [2,4,4'-trichlorobiphenyl co-treated with 2,5,2',5'-tetrachlorobiphenyl co-treated with 2,4,5,2',5'-pentachlorobiphenyl co-treated with 2,2',3',4,4',5-hexachlorobiphenyl co-treated with 2,4,5,2',4',5'-hexachlorobiphenyl co-treated with PCB 180] results in decreased expression of CYP2R1 mRNA (PMID 25510870)
- [2,4,4'-trichlorobiphenyl co-treated with 2,5,2',5'-tetrachlorobiphenyl co-treated with 2,4,5,2',5'-pentachlorobiphenyl co-treated with 2,2',3',4,4',5-hexachlorobiphenyl co-treated with 2,4,5,2',4',5'-hexachlorobiphenyl co-treated with PCB 180] results in decreased expression of CYP46A1 mRNA (PMID 25510870)
- [2,4,4'-trichlorobiphenyl co-treated with 2,5,2',5'-tetrachlorobiphenyl co-treated with 2,4,5,2',5'-pentachlorobiphenyl co-treated with 2,2',3',4,4',5-hexachlorobiphenyl co-treated with 2,4,5,2',4',5'-hexachlorobiphenyl co-treated with PCB 180] results in decreased expression of CYSTM1 mRNA (PMID 25510870)
- [2,4,4'-trichlorobiphenyl co-treated with 2,5,2',5'-tetrachlorobiphenyl co-treated with 2,4,5,2',5'-pentachlorobiphenyl co-treated with 2,2',3',4,4',5-hexachlorobiphenyl co-treated with 2,4,5,2',4',5'-hexachlorobiphenyl co-treated with PCB 180] results in increased expression of D10BWG1070E mRNA (PMID 25510870)
- [2,4,4'-trichlorobiphenyl co-treated with 2,5,2',5'-tetrachlorobiphenyl co-treated with 2,4,5,2',5'-pentachlorobiphenyl co-treated with 2,2',3',4,4',5-hexachlorobiphenyl co-treated with 2,4,5,2',4',5'-hexachlorobiphenyl co-treated with PCB 180] results in increased expression of D11ERTD726E mRNA (PMID 25510870)
- [2,4,4'-trichlorobiphenyl co-treated with 2,5,2',5'-tetrachlorobiphenyl co-treated with 2,4,5,2',5'-pentachlorobiphenyl co-treated with 2,2',3',4,4',5-hexachlorobiphenyl co-treated with 2,4,5,2',4',5'-hexachlorobiphenyl co-treated with PCB 180] results in decreased expression of D3ERTD711E mRNA (PMID 25510870)
- [2,4,4'-trichlorobiphenyl co-treated with 2,5,2',5'-tetrachlorobiphenyl co-treated with 2,4,5,2',5'-pentachlorobiphenyl co-treated with 2,2',3',4,4',5-hexachlorobiphenyl co-treated with 2,4,5,2',4',5'-hexachlorobiphenyl co-treated with PCB 180] results in increased expression of D4ERTD681E mRNA (PMID 25510870)
- [2,4,4'-trichlorobiphenyl co-treated with 2,5,2',5'-tetrachlorobiphenyl co-treated with 2,4,5,2',5'-pentachlorobiphenyl co-treated with 2,2',3',4,4',5-hexachlorobiphenyl co-treated with 2,4,5,2',4',5'-hexachlorobiphenyl co-treated with PCB 180] results in increased expression of D5ERTD798E mRNA (PMID 25510870)
- [2,4,4'-trichlorobiphenyl co-treated with 2,5,2',5'-tetrachlorobiphenyl co-treated with 2,4,5,2',5'-pentachlorobiphenyl co-treated with 2,2',3',4,4',5-hexachlorobiphenyl co-treated with 2,4,5,2',4',5'-hexachlorobiphenyl co-treated with PCB 180] results in increased expression of D8ERTD158E mRNA (PMID 25510870)
- [2,4,4'-trichlorobiphenyl co-treated with 2,5,2',5'-tetrachlorobiphenyl co-treated with 2,4,5,2',5'-pentachlorobiphenyl co-treated with 2,2',3',4,4',5-hexachlorobiphenyl co-treated with 2,4,5,2',4',5'-hexachlorobiphenyl co-treated with PCB 180] results in decreased expression of DAB1 mRNA (PMID 25510870)
- [2,4,4'-trichlorobiphenyl co-treated with 2,5,2',5'-tetrachlorobiphenyl co-treated with 2,4,5,2',5'-pentachlorobiphenyl co-treated with 2,2',3',4,4',5-hexachlorobiphenyl co-treated with 2,4,5,2',4',5'-hexachlorobiphenyl co-treated with PCB 180] results in increased expression of DACH1 mRNA (PMID 25510870)
- [2,4,4'-trichlorobiphenyl co-treated with 2,5,2',5'-tetrachlorobiphenyl co-treated with 2,4,5,2',5'-pentachlorobiphenyl co-treated with 2,2',3',4,4',5-hexachlorobiphenyl co-treated with 2,4,5,2',4',5'-hexachlorobiphenyl co-treated with PCB 180] results in decreased expression of DACT1 mRNA (PMID 25510870)
- [2,4,4'-trichlorobiphenyl co-treated with 2,5,2',5'-tetrachlorobiphenyl co-treated with 2,4,5,2',5'-pentachlorobiphenyl co-treated with 2,2',3',4,4',5-hexachlorobiphenyl co-treated with 2,4,5,2',4',5'-hexachlorobiphenyl co-treated with PCB 180] results in decreased expression of DACT2 mRNA (PMID 25510870)
- [2,4,4'-trichlorobiphenyl co-treated with 2,5,2',5'-tetrachlorobiphenyl co-treated with 2,4,5,2',5'-pentachlorobiphenyl co-treated with 2,2',3',4,4',5-hexachlorobiphenyl co-treated with 2,4,5,2',4',5'-hexachlorobiphenyl co-treated with PCB 180] results in decreased expression of DAO mRNA (PMID 25510870)
- [2,4,4'-trichlorobiphenyl co-treated with 2,5,2',5'-tetrachlorobiphenyl co-treated with 2,4,5,2',5'-pentachlorobiphenyl co-treated with 2,2',3',4,4',5-hexachlorobiphenyl co-treated with 2,4,5,2',4',5'-hexachlorobiphenyl co-treated with PCB 180] results in increased expression of DAPK1 mRNA (PMID 25510870)
- [2,4,4'-trichlorobiphenyl co-treated with 2,5,2',5'-tetrachlorobiphenyl co-treated with 2,4,5,2',5'-pentachlorobiphenyl co-treated with 2,2',3',4,4',5-hexachlorobiphenyl co-treated with 2,4,5,2',4',5'-hexachlorobiphenyl co-treated with PCB 180] results in increased expression of DBF4 mRNA (PMID 25510870)
- [2,4,4'-trichlorobiphenyl co-treated with 2,5,2',5'-tetrachlorobiphenyl co-treated with 2,4,5,2',5'-pentachlorobiphenyl co-treated with 2,2',3',4,4',5-hexachlorobiphenyl co-treated with 2,4,5,2',4',5'-hexachlorobiphenyl co-treated with PCB 180] results in decreased expression of DBIL5 mRNA (PMID 25510870)
- [2,4,4'-trichlorobiphenyl co-treated with 2,5,2',5'-tetrachlorobiphenyl co-treated with 2,4,5,2',5'-pentachlorobiphenyl co-treated with 2,2',3',4,4',5-hexachlorobiphenyl co-treated with 2,4,5,2',4',5'-hexachlorobiphenyl co-treated with PCB 180] results in increased expression of DBN1 mRNA (PMID 25510870)
- [2,4,4'-trichlorobiphenyl co-treated with 2,5,2',5'-tetrachlorobiphenyl co-treated with 2,4,5,2',5'-pentachlorobiphenyl co-treated with 2,2',3',4,4',5-hexachlorobiphenyl co-treated with 2,4,5,2',4',5'-hexachlorobiphenyl co-treated with PCB 180] results in increased expression of DCAF17 mRNA (PMID 25510870)
- [2,4,4'-trichlorobiphenyl co-treated with 2,5,2',5'-tetrachlorobiphenyl co-treated with 2,4,5,2',5'-pentachlorobiphenyl co-treated with 2,2',3',4,4',5-hexachlorobiphenyl co-treated with 2,4,5,2',4',5'-hexachlorobiphenyl co-treated with PCB 180] results in increased expression of DCK mRNA (PMID 25510870)
- [2,4,4'-trichlorobiphenyl co-treated with 2,5,2',5'-tetrachlorobiphenyl co-treated with 2,4,5,2',5'-pentachlorobiphenyl co-treated with 2,2',3',4,4',5-hexachlorobiphenyl co-treated with 2,4,5,2',4',5'-hexachlorobiphenyl co-treated with PCB 180] results in decreased expression of DCPP1 mRNA (PMID 25510870)
- [2,4,4'-trichlorobiphenyl co-treated with 2,5,2',5'-tetrachlorobiphenyl co-treated with 2,4,5,2',5'-pentachlorobiphenyl co-treated with 2,2',3',4,4',5-hexachlorobiphenyl co-treated with 2,4,5,2',4',5'-hexachlorobiphenyl co-treated with PCB 180] results in decreased expression of DCPS mRNA (PMID 25510870)
- [2,4,4'-trichlorobiphenyl co-treated with 2,5,2',5'-tetrachlorobiphenyl co-treated with 2,4,5,2',5'-pentachlorobiphenyl co-treated with 2,2',3',4,4',5-hexachlorobiphenyl co-treated with 2,4,5,2',4',5'-hexachlorobiphenyl co-treated with PCB 180] results in increased expression of DCX mRNA (PMID 25510870)
- [2,4,4'-trichlorobiphenyl co-treated with 2,5,2',5'-tetrachlorobiphenyl co-treated with 2,4,5,2',5'-pentachlorobiphenyl co-treated with 2,2',3',4,4',5-hexachlorobiphenyl co-treated with 2,4,5,2',4',5'-hexachlorobiphenyl co-treated with PCB 180] results in increased expression of DDIAS mRNA (PMID 25510870)
- [2,4,4'-trichlorobiphenyl co-treated with 2,5,2',5'-tetrachlorobiphenyl co-treated with 2,4,5,2',5'-pentachlorobiphenyl co-treated with 2,2',3',4,4',5-hexachlorobiphenyl co-treated with 2,4,5,2',4',5'-hexachlorobiphenyl co-treated with PCB 180] results in increased expression of DDR2 mRNA (PMID 25510870)
- [2,4,4'-trichlorobiphenyl co-treated with 2,5,2',5'-tetrachlorobiphenyl co-treated with 2,4,5,2',5'-pentachlorobiphenyl co-treated with 2,2',3',4,4',5-hexachlorobiphenyl co-treated with 2,4,5,2',4',5'-hexachlorobiphenyl co-treated with PCB 180] results in decreased expression of DDT mRNA (PMID 25510870)
- [2,4,4'-trichlorobiphenyl co-treated with 2,5,2',5'-tetrachlorobiphenyl co-treated with 2,4,5,2',5'-pentachlorobiphenyl co-treated with 2,2',3',4,4',5-hexachlorobiphenyl co-treated with 2,4,5,2',4',5'-hexachlorobiphenyl co-treated with PCB 180] results in increased expression of DEFA-RS4 mRNA (PMID 25510870)
- [2,4,4'-trichlorobiphenyl co-treated with 2,5,2',5'-tetrachlorobiphenyl co-treated with 2,4,5,2',5'-pentachlorobiphenyl co-treated with 2,2',3',4,4',5-hexachlorobiphenyl co-treated with 2,4,5,2',4',5'-hexachlorobiphenyl co-treated with PCB 180] results in decreased expression of DEFB10 mRNA (PMID 25510870)
- [2,4,4'-trichlorobiphenyl co-treated with 2,5,2',5'-tetrachlorobiphenyl co-treated with 2,4,5,2',5'-pentachlorobiphenyl co-treated with 2,2',3',4,4',5-hexachlorobiphenyl co-treated with 2,4,5,2',4',5'-hexachlorobiphenyl co-treated with PCB 180] results in decreased expression of DEFB11 mRNA (PMID 25510870)
- [2,4,4'-trichlorobiphenyl co-treated with 2,5,2',5'-tetrachlorobiphenyl co-treated with 2,4,5,2',5'-pentachlorobiphenyl co-treated with 2,2',3',4,4',5-hexachlorobiphenyl co-treated with 2,4,5,2',4',5'-hexachlorobiphenyl co-treated with PCB 180] results in decreased expression of DEFB14 mRNA (PMID 25510870)
- [2,4,4'-trichlorobiphenyl co-treated with 2,5,2',5'-tetrachlorobiphenyl co-treated with 2,4,5,2',5'-pentachlorobiphenyl co-treated with 2,2',3',4,4',5-hexachlorobiphenyl co-treated with 2,4,5,2',4',5'-hexachlorobiphenyl co-treated with PCB 180] results in decreased expression of DEFB37 mRNA (PMID 25510870)
- [2,4,4'-trichlorobiphenyl co-treated with 2,5,2',5'-tetrachlorobiphenyl co-treated with 2,4,5,2',5'-pentachlorobiphenyl co-treated with 2,2',3',4,4',5-hexachlorobiphenyl co-treated with 2,4,5,2',4',5'-hexachlorobiphenyl co-treated with PCB 180] results in decreased expression of DEFB41 mRNA (PMID 25510870)
- [2,4,4'-trichlorobiphenyl co-treated with 2,5,2',5'-tetrachlorobiphenyl co-treated with 2,4,5,2',5'-pentachlorobiphenyl co-treated with 2,2',3',4,4',5-hexachlorobiphenyl co-treated with 2,4,5,2',4',5'-hexachlorobiphenyl co-treated with PCB 180] results in increased expression of DEPDC1A mRNA (PMID 25510870)
- [2,4,4'-trichlorobiphenyl co-treated with 2,5,2',5'-tetrachlorobiphenyl co-treated with 2,4,5,2',5'-pentachlorobiphenyl co-treated with 2,2',3',4,4',5-hexachlorobiphenyl co-treated with 2,4,5,2',4',5'-hexachlorobiphenyl co-treated with PCB 180] results in decreased expression of DEUP1 mRNA (PMID 25510870)
- [2,4,4'-trichlorobiphenyl co-treated with 2,5,2',5'-tetrachlorobiphenyl co-treated with 2,4,5,2',5'-pentachlorobiphenyl co-treated with 2,2',3',4,4',5-hexachlorobiphenyl co-treated with 2,4,5,2',4',5'-hexachlorobiphenyl co-treated with PCB 180] results in decreased expression of DGKG mRNA (PMID 25510870)
- [2,4,4'-trichlorobiphenyl co-treated with 2,5,2',5'-tetrachlorobiphenyl co-treated with 2,4,5,2',5'-pentachlorobiphenyl co-treated with 2,2',3',4,4',5-hexachlorobiphenyl co-treated with 2,4,5,2',4',5'-hexachlorobiphenyl co-treated with PCB 180] results in decreased expression of DIP2B mRNA (PMID 25510870)
